Signaling networks of MICL
Immunoregulatory Property of C-Type Lectin-Like Receptors in Fibrosing Interstitial Lung Diseases. Wiwin Is Effendi, et al. Int J Mol Sci. 2020 May;21(10):3665. PMC7279300, Figure 3

The signaling networks of MICL. The ITIM motif within MICL interacts with SHP-1 and SHP-2. MICL inhibits cytokine transcription instigated by other receptors. ERK may suppress IL-12 expression and the polarization of Th1 cells, whereas another signaling induces their activation through MAPK. Dashed arrows represent a pathway that has yet to be fully defined.

Candidate Homo sapiens genes, from OCR of the figure and alias matching: CLEC12A, PTPN11, PTPN6, MAPK14, MAPK3, MAPK8, MAPK11, MAPK13, MAPK12, MAPK1, MAPK9, MAPK10, MAK, IL12A, IL12B
